Organism: Nostoc sp. (strain PCC 7120 / SAG 25.82 / UTEX 2576)

Sub-pathway: riboflavin from 2-hydroxy-3-oxobutyl phosphate and 5-amino-6-(D-ribitylamino)uracil
Step 1 of 2: 6,7-dimethyl-8-ribityllumazine synthase, gene ribH (alr3993), UniProt Q8YQ43, EC 2.5.1.78
  (2S)-2-hydroxy-3-oxobutyl phosphate + 5-amino-6-(D-ribitylamino)uracil = 6,7-dimethyl-8-(1-D-ribityl)lumazine + phosphate + 2 H2O + H(+) [RHEA:26152]
  Function: Catalyzes the formation of 6,7-dimethyl-8-ribityllumazine by condensation of 5-amino-6-(D-ribitylamino)uracil with 3,4-dihydroxy-2-butanone 4-phosphate. This is the penultimate step in the biosynthesis of riboflavin.
  Evidence for the pathway: by sequence model

Pathway: riboflavin biosynthesis (cofactor biosynthesis) in Nostoc sp. (strain PCC 7120 / SAG 25.82 / UTEX 2576).
